aerobic respiration -- electron donor II

Organism: Mus musculus
Source: MouseCyc (gene list; steps from MetaCyc)

Identifier: PWY-3781
Pathway class: Aerobic Respiration; Electron Transfer Chains
Expected taxonomic range: Bacteria; Eukaryota

Reactions in order:
1. 5 H+ [in] + NADH [in] + a ubiquinone <=> 4 H+ [out] + NAD+ [in] + a ubiquinol (EC 7.1.1.2; NADH-DEHYDROG-A-RXN; location: inner membrane (sensu Gram-negative Bacteria))
2. a ubiquinol + 2 oxidized c-type cytochrome [out] => 2 H+ [out] + a ubiquinone + 2 reduced c-type cytochrome [out] (EC 7.1.1.8; 1.10.2.2-RXN)
3. dioxygen [in] + 8 H+ [in] + 4 reduced c-type cytochrome [out] => 4 H+ [out] + 2 H2O [in] + 4 oxidized c-type cytochrome [out] (EC 7.1.1.9; CYTOCHROME-C-OXIDASE-RXN)
4. a ubiquinone + succinate [in] => a ubiquinol + fumarate [in] (EC 1.3.5.1; SUCCINATE-DEHYDROGENASE-UBIQUINONE-RXN; location: inner membrane (sensu Gram-negative Bacteria))

Genes (72): Uqcrq, Uqcrh, Uqcrfs1, Uqcrc2, Uqcrc1, Uqcrb, Uqcr10, Uqcr11, Cyc1, mt-Cytb, Sdhd, Sdhc, Sdhb, Sdha, mt-Nd6, mt-Nd5, mt-Nd4l, mt-Nd4, mt-Nd3, mt-Nd2, mt-Nd1, Ndufv3, Ndufv2, Ndufv1, Ndufs8, Ndufs7, Ndufs6, Ndufs5, Ndufs4, Ndufs3, Ndufs2, Ndufs1, Ndufc2, Ndufc1, Ndufb11, Ndufb10, Ndufb9, Ndufb8, Ndufb7, Ndufb6, Ndufb5, Ndufb4, Ndufb3, Ndufb2, Ndufb1, Ndufaf4, Ndufaf3, Ndufaf2, Ndufaf1, Ndufab1, Ndufa13, Ndufa12, Ndufa11, Ndufa10, Ndufa9, Ndufa8, Ndufa7, Ndufa6, Ndufa5, Coxfa4l2, Coxfa4, Ndufa3, Ndufa2, Ndufa1, Ndufb11b, Cox7c, Cox6c, Cox5b, Cox5a, mt-Co3, mt-Co2, mt-Co1
